Organism: Homo sapiens

Regulation collected from pathway and interaction resources:
- BCL2L1 (Bcl-2-like protein 1) inhibits [this gene product] [BioGRID, Cui2007, ELM, HINT, HPRD, HuRI, InnateDB, IntAct, KEGG, KEGG-MEDICUS, Lit-BM-17, SIGNOR, SPIKE, Wang; PMID 11175750, 34098062, 9020082, 10085290, 10224090, 11283018, 14596824, 15901672, 22515821, 27198225, 29997244, 31467278, 33961781, 37398436, 9027312, 15292519, 22705850, 16189514, 19060904, 23055042, 23680104, 31515488, 32296183, 32814053, 17446862, 20836993, 22516262, 17289999, 9463381, 18178565]
- MCL1 (Induced myeloid leukemia cell differentiation protein Mcl-1) inhibits [this gene product] [Cui2007, HINT, HPRD, HuRI, IntAct, Lit-BM-17, SIGNOR, SPIKE, Wang; PMID 10837489, 15077116, 15637055, 15901672, 17097560, 18040043, 19968986, 20023629, 21132008, 21613222, 22516262, 23680104, 27818144, 33961781, 10579309, 32296183, 19148187, 20836993, 26004684, 26045051, 26186194, 17289999, 17145710]
- [this gene product] ([this gene product]) activates [this gene product] [HINT, HPRD, IntAct, Lit-BM-17, SIGNOR, SPIKE; PMID 15901672, 25175025, 29149594, 32929280, 33794146, 35017502, 35279694, 36706751, 37315086, 38088212, 10579309, 15077116, 16439990, 23782464, 17446862, 11175253, 17157251]
- BCL2 (Apoptosis regulator Bcl-2) inhibits (majority of sources) or activates [this gene product] [BioGRID, Cui2007, HPRD, IntAct, KEGG, KEGG-MEDICUS, Lit-BM-17, SIGNOR, SPIKE, Wang; PMID 11728179, 11206074, 9463381, 26004684, 14980220, 20836993, 17289999, 19168699, 17145710]
- BID (BH3-interacting domain death agonist) activates [this gene product] [ACSN, Cui2007, DIP, HINT, HPRD, IntAct, KEGG, KEGG-MEDICUS, SIGNOR, SPIKE, Wang; PMID 10950869, 23604079, 12624108, 23782464, 35017502, 11175253, 12242151, 17289999, 17145710]
- BAX (Apoptosis regulator BAX) activates [this gene product] [BioGRID, Cui2007, HINT, HPRD, IntAct, SPIKE, Wang; PMID 11571294, 15901672, 16439990, 17289999, 33961781, 38088212, 16189514]
- BCL2L2 (Bcl-2-like protein 2) inhibits [this gene product] [Cui2007, HuRI, InnateDB, IntAct, SIGNOR, SPIKE, Wang; PMID 25416956, 32296183, 17289999, 10381646, 15901672, 18178565]
- BCL2L11 (Bcl-2-like protein 11) activates [this gene product] [Cui2007, HINT, SIGNOR, SPIKE, Wang; PMID 23374347, 29149594, 22492984, 12242151]
- BMX (Cytoplasmic tyrosine-protein kinase BMX) acts on [this gene product] [PhosphoSite, REACH, Sparser, iPTMnet; PMID 20959805, 23189150, 25649765, 26909357]
- VDAC2 (Non-selective voltage-gated ion channel VDAC2) inhibits (majority of sources) or activates [this gene product] [BioGRID, CA1, Cui2007, HPRD, InnateDB, SPIKE, Wang; PMID 12881569, 22705850, 16189514, 17353931]
- BBC3 (Bcl-2-binding component 3, isoforms 1/2) activates [this gene product] [SIGNOR; PMID 17289999, 22492984]
- BBC3 (Bcl-2-binding component 3, isoforms 3/4) activates [this gene product] [SIGNOR; PMID 17289999, 22492984]
- MFN1 (Mitofusin-1) activates [this gene product] [HINT, HPRD, SPIKE; PMID 17606912, 19168699]
- TP53 (Cellular tumor antigen p53) activates [this gene product] [Cui2007, HPRD, KEGG, SIGNOR, SPIKE, Wang; PMID 15077116, 16713569]
- ERBB4 (Receptor tyrosine-protein kinase erbB-4) activates [this gene product] [SPIKE; PMID 18676864]
- ERN1 (Serine/threonine-protein kinase/endoribonuclease IRE1) acts on [this gene product] [HPRD, PhosphoPoint; PMID 16645094]
- PTPN5 (Tyrosine-protein phosphatase non-receptor type 5) activates [this gene product] [DEPOD, SIGNOR; PMID 20959805]
- SH3GLB1 (Endophilin-B1) activates [this gene product] [SPIKE; PMID 16227588]
- Signalling regulators without a cited paper, each activates [this gene product]: BAD, PMAIP1 [Cui2007, Wang]; SMARCA2 [Wang]
- Signalling regulators without a cited paper, each inhibits [this gene product]: TP73 [Wang]
- TP53 (Cellular tumor antigen p53) induces transcription of [this gene product] [ExTRI, GEREDB, KEGG, KEGG-MEDICUS, PAZAR, RegNetwork, TFactS, TRED, DoRothEA confidence A; PMID 10741712, 15033822, 15105295, 15489892, 18519674, 21233848, 22983126]
- FOXP3 (Forkhead box protein P3) regulates transcription of [this gene product] [HTRIdb; PMID 20554955]
- NKX6-3 (Homeobox protein Nkx-6.3) induces transcription of [this gene product] [GOA; PMID 26314965]
- WWTR1 (WW domain-containing transcription regulator protein 1) induces transcription of [this gene product] [SIGNOR, TRRUST; PMID 22470139]
- hsa-miR-125b targets the mRNA of [this gene product] [miR2Disease, miRDeathDB, miRTarBase, miRecords, ncRDeathDB; PMID 18056640, 20460378, 21823019, 23497288, 23928699, 27158338, 21935352, 22252650]
- hsa-miR-125b-1-3p targets the mRNA of [this gene product] [miRDeathDB, ncRDeathDB; PMID 18056640, 20460378, 22252650, 23497288, 23928699]
- hsa-miR-125b-2* targets the mRNA of [this gene product] [miRDeathDB, ncRDeathDB; PMID 18056640, 20460378, 22252650, 23497288, 23928699]
- hsa-miR-125a targets the mRNA of [this gene product] [miRTarBase; PMID 20616003]
- Dephosphorylation at Tyr108 by PTPN5 [DEPOD, SIGNOR; PMID 20959805]
- Phosphorylation at Tyr108 by BMX [PhosphoSite, REACH, Sparser; PMID 25649765, 26909357]; PTPN5 [SIGNOR; PMID 20959805]
- Binding partners, no direction known: BCL2A1 [HPRD, HuRI, InnateDB, IntAct, SPIKE; PMID 10381646, 25416956, 32296183, 16189514]; HSPD1 [HPRD, SPIKE; PMID 12070120, 16189514]; MFN2 [Cui2007, HINT, SPIKE; PMID 17606912, 19168699]

Intercellular roles and location: intracellular, transmembrane
SIGNOR pathways: Acute Myeloid Leukemia; Malignant Melanoma; Non-small-cell lung cancer (NSCLC)

Target: BAK1
Identifier: Q16611
Protein name: Bcl-2 homologous antagonist/killer